SynGO synapse annotation of Hnrnpm
Organism: Rattus norvegicus
Type: Gene Ontology causal activity model
Rationale: Results: -Literal: "Western blots showed that, unlike classical synaptic markers such as SynGAP and Homer1, these hnRNPs were present but not enriched in PSD fractions (Fig. 5A). West- ern blots for postsynaptic (PSD95) and presynaptic (SV2) mark- ers confirmed that we had isolated an enriched PSD fraction (Fig. 5A). To confirm our SILAC results, we performed Western blots for several proteins in PSD fractions isolated from cultured cor- tical neurons stimulated with cLTP BDNF or inhibited with TTX (Fig. 5B). These immunoblots confirmed the SILAC pre- dicted results (Fig. 5B, arrows), showing that hnRNPs M, D, G, and A2/B1 accumulated in PSDs after cLTP BDNF treatment, while SynGAP and homer1 were decreased at PSDs in response to this stimulation (Fig. 5 B, C). No changes in abundance were de- tected for PSD95 or FMRP (FMRP was barely detectable in the PSD fraction; Fig. 5B,C). Using immunocytochemical analysis, we found that hnRNPs G, M, D, and A2/B1 were present in the nucleus (data not shown), as well as in neuronal dendrites and dendritic spines where they colocalized with PSD95 (Fig. 5D). Moreover, using image quantitation, we found that cLTP BDNF resulted in an increase in the colocalization of hnRNPs M, A2/B1, G, and D with PSD-95, which further confirmed our bio- chemical analysis and SILAC results (Fig. 5E).". Experimental description: Methods section: Cell cultures, neuronal stimulation. -Literal: "rats were euthanised using CO2 in compliance with..."
Gene products: Hnrnpm

Annotated activities:
1. activity of Hnrnpm [PMID 22238095]
   occurs in: postsynaptic density (part of glutamatergic synapse (part of hippocampal formation)) [PMID 22238095]